Sulfate (cpd00048) in ModelSEED biochemistry

formula O4S, charge -2, mass 96.0; SMILES O=S(=O)([O-])[O-]; InChIKey QAOWNCQODCNURD-UHFFFAOYSA-L

Synonyms: H2SO4; HSO4-; SLF; SO4(2-); SO4--; SO4-2; SO42-; SULFATE ION

KEGG C00059; MetaCyc HSO4, SULFATE; ChEBI 16189; BiGG so4

Formed in:
- H2O + 3-phosphoadenylylsulfate => Adenosine 3-5-bisphosphate + Sulfate + 2 H+ (rxn00359, EC 3.6.1.9, 3.6.2.2)
- H2O + Sulfite + 2 Cytochrome c3+ <=> Sulfate + H+ + 2 Cytochrome c2+ (rxn00378, EC 1.8.2.1)
- PPi + APS => ATP + Sulfate + H+ (rxn00379, EC 2.7.7.4)
- Phosphate + APS => ADP + Sulfate + H+ (rxn00380, EC 2.7.7.5)
- H2O + APS => AMP + Sulfate + 2 H+ (rxn00381, EC 3.6.2.1)
- H2O + L-Serine O-sulfate => NH3 + Pyruvate + Sulfate + H+ (rxn00382, EC 4.3.1.10)
- H2O + O2 + Sulfite => H2O2 + Sulfate + H+ (rxn00383, EC 1.8.3.1)
- H2O + D-Glucose 6-sulfate => D-Glucose + Sulfate + H+ (rxn00384, EC 3.1.6.3)
- H2O + Choline sulfate <=> Sulfate + H+ + Choline (rxn00756, EC 3.1.6.6)
- H2O + Methyl sulfate => Sulfate + H+ + Methanol (rxn00846, EC 3.1.6.16)
- H2O + Arylsulfate => Sulfate + H+ + Phenol (rxn00925, EC 3.1.6.1)
- H2O + (S)-2-O-Sulfolactate => Sulfate + H+ + L-Lactate (rxn01055, EC 3.1.6.17)
- H2O + D-Glucose 6-sulfate => Sulfate + H+ + beta-D-Glucose (rxn01170, EC 3.1.6.3)
- ATP + APS => Sulfate + AppppA (rxn01184, EC 2.7.7.53)
- NH3 + APS => Sulfate + 2 H+ + Adenosine 5'-phosphoramidate (rxn01185, EC 2.7.7.51)
- H2O + Trithionate => Sulfate + H+ + H2S2O3 (rxn01415, EC 3.12.1.1)
- H2O + N-Sulfo-D-glucosamine => Sulfate + GLUM (rxn01441, EC 3.10.1.1)
- H2O + Cylamic acid => Sulfate + Cyclohexanamine (rxn01866, EC 3.10.1.2)
- H2O + N2,6-Disulfo-D-glucosamine => Sulfate + H+ + N-Sulfo-D-glucosamine (rxn02301, EC 3.1.6.11)
- H2O + Dehydroepiandrosterone sulfate => Sulfate + H+ + DHA (rxn02444, EC 3.1.6.2)
- H2O + 4-Deoxy-beta-D-gluc-4-enuronosyl-(1,3)-N-acetyl-D-galactosamine 4-sulfate => Sulfate + H+ + 4-Deoxy-beta-D-gluc-4-enuronosyl-(1,3)-N-acetyl-D-galactosamine (rxn02511, EC 3.1.6.9)
- H2O + 4-Deoxy-beta-D-gluc-4-enuronosyl-(1,3)-N-acetyl-D-galactosamine 6-sulfate => Sulfate + H+ + 4-Deoxy-beta-D-gluc-4-enuronosyl-(1,3)-N-acetyl-D-galactosamine (rxn02512, EC 3.1.6.10)
- H2O + Estrone 3-sulfate => Sulfate + H+ + Estrone (rxn02798, EC 3.1.6.1, 3.1.6.2)
- H2O + Glucobrassicin <=> D-Glucose + Sulfate + H+ + S + 3-Indoleacetonitrile (rxn02865, EC 3.2.1.147)
- H2O [inside] + ATP [inside] + Sulfate [outside] => ADP [inside] + Phosphate [inside] + Sulfate [inside] + H+ [inside] (rxn05153, EC 3.6.3.25)
- Sulfate [outside] <=> Sulfate [inside] (rxn05238)
- Sulfate [outside] + H+ [outside] <=> Sulfate [inside] + H+ [inside] (rxn05651, EC 2.A.53.-.-)
- H2O + Sulfatide <=> Sulfate + H+ + Cerebroside (rxn06798, EC 3.1.6.1, 3.1.6.8)
- H2O => Sulfate (rxn07093, EC 3.1.6.1, 3.1.6.12)
- 2 O2 + H2S => Sulfate + H+ (rxn08688)
- GSH + Ester sulfate <=> Sulfate + H+ + R-S-Glutathione (rxn12155, EC 2.5.1.18)
- Sulfate [outside] + H+ [third compartment] <=> Sulfate [inside] + H+ [inside] (rxn12369)
- Sulfate [outside] + 2 Na+ [outside] <=> Sulfate [inside] + 2 Na+ [inside] (rxn12811)
- H2O [inside] + 2 H+ [inside] + Sulfite [inside] + 2 Cytochrome c3+ [outside] <=> Sulfate [inside] + 3 H+ [outside] + 2 Cytochrome c2+ [outside] (rxn13664)
- H2O + Cholesterol sulfate => Sulfate + H+ + Cholesterol (rxn14180, EC 3.1.6.2)
- H2O + Pregnenolone sulfate => Sulfate + H+ + Pregnenolone (rxn14238, EC 3.1.6.2)
- H2O + (R)-2-O-Sulfolactate => Sulfate + H+ + D-Lactate (rxn14257, EC 3.1.6.17)
- H2O + D-Glucose 6-sulfate => Sulfate + H+ + alpha-D-Glucose (rxn15050, EC 3.1.6.3)
- H2O + N-Sulfo-D-glucosamine => Sulfate + beta-D-Glucosamine (rxn15286, EC 3.10.1.1)
- H2O + Glucobrassicin <=> Sulfate + H+ + S + beta-D-Glucose + 3-Indoleacetonitrile (rxn15446, EC 3.2.1.147)
- H2O + Glucobrassicin <=> Sulfate + H+ + S + 3-Indoleacetonitrile + alpha-D-Glucose (rxn15447, EC 3.2.1.147)
- Porphyrans <=> Sulfate + H+ + Porphyran-With-Anhydrogalactose-Residues (rxn17645, EC 2.5.1.5)
- H2O + CHONDROITIN-4-SULFATE <=> Sulfate + H+ + Chondroitin-N-acetyl-galactosamines (rxn17879, EC 3.1.6.12)
- H2O + Heparan-sulfate-L-IdoA-2S <=> Sulfate + H+ + Heparan-sulfate-L-iduronate (rxn17881, EC 3.1.6.13)
- H2O + Heparan-NAc-Glc-6S <=> Sulfate + H+ + Heparan-NAc-Glc (rxn17883, EC 3.1.6.14)
- H2O + Heparin-sulfo-NGlc-3S <=> Sulfate + H+ + Heparin-sulfo-NGlc (rxn17884, EC 3.1.6.15)
- H2O + Chondroitin-sulfate-GlcA2S <=> Sulfate + H+ + Chondroitin-D-glucuronates (rxn17885, EC 3.1.6.18)
- H2O + Chondroitin-GalNAc-6S <=> Sulfate + H+ + Chondroitin-N-acetyl-galactosamines (rxn17887, EC 3.1.6.4)
- CPD-13005 <=> Sulfate + CELLULOSE (rxn17889, EC 3.1.6.7)
- HEPARIN <=> Sulfate + Unstaurated-Sugars (rxn18955, EC 4.2.2.8)
- H2O + Aryl-Sulfate <=> Sulfate + H+ + Aryl-Alcohol (rxn19203, EC 3.1.6.1)
- H2O + Sulfatide <=> Sulfate + H+ + A-GALACTOSYLCERAMIDE (rxn19286, EC 3.1.6.8)
- H2O + N6-O-disulfo-D-glucosamine => Sulfate + H+ + N-sulfo-D-glucosamine (rxn19571, EC 3.1.6.11)
- H2O + Sulfite + 2 Fe+3 => Sulfate + 3 H+ + 2 Fe+2 (rxn19702)
- H2O + GSH + L-Selenocysteine => Sulfate + 3 H+ + S-Glutathionyl-L-cysteine (rxn19874)
- H2O + N-sulfo-D-glucosamine => Sulfate + GLUM (rxn20237, EC 3.10.1.1)
- H2O + Tetrathionate => Sulfate + H+ + S + H2S2O3 (rxn21157)
- nu-Carrageenan <=> 2 Sulfate + 2 H+ + iota-Carrageenan (rxn21398, EC 2.5.1.-)
- O2 + mu-Carrageenan <=> 2 Sulfate + 2 H+ + kappa-Carrageenan (rxn21399)
- H2O + Keratan-Gal-6S <=> Sulfate + H+ + Keratan-galactose (rxn21955, EC 3.1.6.4)
- H2O + Dermatan-sulfate-L-IdoA2S <=> Sulfate + H+ + DERMATAN-L-IDURONATE (rxn21957, EC 3.1.6.13)
- H2O + Keratan-sulfate-NAcGlcN6S <=> Sulfate + H+ + Keratan-sulfate-NAcGlc (rxn21959, EC 3.1.6.14)
- H2O + Heparan-sulfate-GlcA2S <=> Sulfate + H+ + Heparan-sulfate-D-glucuronate (rxn21960, EC 3.1.6.18)
- H2O + SoxZY-Thiocysteine-Sulfate <=> Sulfate + SoxZY-S-Thiocysteine (rxn22262)
- H2O + SoxZY-Thiocysteine-Sulfate <=> Sulfate + SoxZY-Proteins (rxn22266)
- benzylglucosinolate aglycone => Sulfate + S + Benzyl cyanide (rxn22321)
- benzylglucosinolate aglycone => Sulfate + Benzyl thiocyanate (rxn22322, EC 4.99.1.M6)
- benzylglucosinolate aglycone => Sulfate + Benzyl isothiocyanate (rxn22323)
- H2O + neocarratetraose 4-O-disulfate <=> Sulfate + H+ + neocarratetraose 4-O-sulfate (rxn22904, EC 3.1.6.-)
- H2O + 3,6-anhydro-alpha-D-galactopyranosyl-(1->3)-4-O-sulfo-D-galactose => Sulfate + H+ + neocarrabiose (rxn22907, EC 3.1.6.-)
- No-Alkenyl-Thiohydroximate-O-Sulfates <=> Sulfate + Nitriles (rxn24645)
- Alkenyl-Thiohydroximate-O-Sulfates <=> Sulfate + EPITHIONITRILES (rxn24646)
- indol-3-ylacetothiohydroxamate-O-sulfonate => Sulfate + indol-3-ylmethylisothiocyanate (rxn27074)
- 4-methoxy-3-indolylmethyl glucosinolate aglycone => Sulfate + 4-methoxy-3-indolylmethylisothiocyanate (rxn27084)
- H2O + 3-beta-hydroxyandrost-5-en-17-one 3-sulfate => Sulfate + H+ + DHA (rxn27223, EC 3.1.6.2)
- H2O + Sulfite + 2 Cytochromes-C-Oxidized <=> Sulfate + 3 H+ + 2 Cytochromes-C-Reduced (rxn27263, EC 1.8.2.1)
- H2O [inside] + ATP [inside] + Sulfate [outside] => ADP [inside] + Phosphate [inside] + Sulfate [inside] + H+ [outside] (rxn29239, EC 3.6.3.25)
- H2O + indol-3-ylacetothiohydroxamate-O-sulfonate => D-Glucose + Sulfate + H2S + 3-Indoleacetonitrile (rxn32927, EC 3.2.1.147)
- H2O + Sulfite + 2 Cytochromes-C-Oxidized <=> Sulfate + 2 H+ + 2 Cytochrome c2+ (rxn33261)
- 0.5 O2 + Sulfite => Sulfate + H+ (rxn34006, EC 1.8.3.1)
- Extracellular Sulfate [outside] <=> Sulfate [inside] (rxn34075)
- H2O + G06780 <=> Sulfate + G13033 (rxn34320)
- H2O + G09660 <=> Sulfate + G02632 (rxn34321)
- Sulfate [outside] + Na+ [outside] <=> Sulfate [inside] + Na+ [inside] (rxn34447)
- H2O [inside] + Sulfite [inside] + 2 Cytochrome c3+ [outside] <=> Sulfate [inside] + H+ [inside] + 2 Cytochrome c2+ [outside] (rxn39092, EC 1.8.2.1)
- L-Cysteine + L-Selenocysteine => Sulfate + L-Cystine (rxn39341)
- GSH + L-Selenocysteine => Sulfate + S-Glutathionyl-L-cysteine (rxn39473)
- O2 + H+ + Tosylate => Sulfate + p-Cresol (rxn39849)
- O2 + H+ + 5-Sulfosalicylate => Sulfate + Gentisate (rxn39850)
- H2O + (Gal)3(GlcNAc)2(S)3 <=> Sulfate + (Gal)3(GlcNAc)2(S)2 (rxn39865)
- H2O + (Gal)2(GlcNAc)2(S)2 <=> Sulfate + (Gal)2(GlcNAc)2(S)1 (rxn39866)
- H2O + (GlcA)2(GlcN)1(GlcNAc)1(LIdoA)1(S)4 <=> Sulfate + (GlcA)2(GlcN)1(GlcNAc)1(LIdoA)1(S)3 (rxn39868)
- H2O + (GlcA)2(GlcN)1(GlcNAc)1(S)3 <=> Sulfate + (GlcA)2(GlcN)1(GlcNAc)1(S)2 (rxn39870)
- H2O + (GlcA)2(GlcNAc)1(S)2 <=> Sulfate + (GlcA)2(GlcNAc)1(S)1 (rxn39871)
- H2O + (GlcA)1(GlcNAc)1(S)1 <=> Sulfate + (GlcA)1(GlcNAc)1 (rxn39873)
- H2O + (GalNAc)2(GlcA)1(LIdoA)1(S)3 <=> Sulfate + (GalNAc)2(GlcA)1(LIdoA)1(S)2 (rxn39875)
- H2O + (GalNAc)2(GlcA)1(S)2 <=> Sulfate + (GalNAc)2(GlcA)1(S)1 (rxn39877)
- 5 H2O + 8 Cytochrome c3+ + H2S2O3 <=> 2 Sulfate + 3 H+ + 8 Cytochrome c2+ (rxn40040)
- H2O + R-Secondary-Alkyl-Sulfate-Esters <=> Sulfate + H+ + Secondary-Alcohols (rxn40529, EC 3.1.6.19)
- 2-(2-phenylethyl)-thiohydroximate-O-sulfate => Sulfate + S + 2-phenylethyl cyanide (rxn41023, EC 4.99.1.M4)
- THIOHYDROXIMATE-O-SULFATES <=> Sulfate + S + Nitriles (rxn41191)
- 2-propenyl-thiohydroximate-O-sulfate => Sulfate + 2-(thiiran-2-yl)acetonitrile (rxn41221, EC 4.99.1.M5)
- H2O + GSH + L-Selenocysteine + Acceptor <=> Sulfate + H+ + S-Glutathionyl-L-cysteine + Donor-H2 (rxn41332)
- Chondroitin-sulfates <=> Sulfate + Glucuronate + N-Acetyl-beta-D-galactosamine (rxn41604)
- Dermatan-Sulfate <=> Sulfate + N-Acetyl-beta-D-galactosamine + IdoA (rxn42545)
- H2O + SoxY-Thiocysteine-Sulfate <=> Sulfate + H+ + C15812 (rxn42821, EC 3.1.6.20)
- 2 H2O + CPD-13005 <=> 2 Sulfate + 2 H+ + 6-O-sulfate-cellulose (rxn42875, EC 3.1.6.7)
- indol-3-ylacetothiohydroxamate-O-sulfonate => Sulfate + S + 3-Indoleacetonitrile (rxn43283)
- H+ + THIOHYDROXIMATE-O-SULFATES <=> Sulfate + ISOTHIOCYANATES (rxn43407)
- H2S + Anglesite => Sulfate + H+ + PbS (rxn43456)
- 2-propenyl-thiohydroximate-O-sulfate => Sulfate + Allyl isothiocyanate (rxn43499)
- H2O + Sulfite + Menaquinones <=> Sulfate + H+ + Menaquinols (rxn44357, EC 1.8.5.6)
- 2-propenyl-thiohydroximate-O-sulfate => Sulfate + S + 3-butenylnitrile (rxn44397)
- H2O + Sulfatide <=> Sulfate + H+ + Cerebrosides (rxn45755, EC 3.1.6.8)
- O2 + 2-Oxoglutarate + Primary-Alkyl-Sulfate-Esters <=> CO2 + Succinate + Sulfate + H+ + Aldehydes (rxn46951, EC 1.14.11.M6)
- H2O + dodecyl sulfate => Sulfate + H+ + 1-Dodecanol (rxn47023)
- H2O + 4-deoxy-2-O-sulfo-beta-L-erythro-hex-4-enopyranuronosyl-(1,4)-D-N-sulfoglucosamine 6-O-sulfate => Sulfate + H+ + 4-deoxy-beta-L-erythro-hex-4-enopyranuronosyl-(1,4)-D-N-sulfoglucosamine 6-O-sulfate (rxn47218)
- (E)-2-(4-hydroxyphenyl)-N-(sulfonatooxy)ethenimidothioate => Sulfate + 4-hydroxybenzyl isothiocyanate (rxn47617)
- 2-[4-(methylsulfanyl)butyl]-thiohydroximate-O-sulfate => Sulfate + S + 5-(methylsulfanyl)pentanenitrile (rxn47855)
- H2O + SoxY-Thiocysteine-S-Sulfate <=> Sulfate + H+ + SoxY-S-S-Thiocysteine (rxn47973)
- H2O + Aryl-sulfates <=> Sulfate + H+ + Phenols (rxn48514, EC 3.1.6.1)
- 5 H2O [inside] + H2S2O3 [inside] + 4 Cytochrome-C-ox [inside] <=> 2 Sulfate [inside] + H+ [inside] + 10 H+ [outside] + 4 Cytochrome-C-red [inside] (rxn48583)
- 10 H2O [inside] + Tetrathionate [inside] + 7 Cytochrome-C-ox [inside] <=> 4 Sulfate [inside] + 20 H+ [outside] + 7 Cytochrome-C-red [inside] (rxn48586)
- H2O + Sulfite + 2 Fe(III)-[cytochrome c] <=> Sulfate + 2 H+ + 2 Fe(II)-[cytochrome c] (rxn48898)
- H2O + N(2),6-disulfo-D-glucosamine => Sulfate + H+ + N-Sulfo-D-glucosamine (rxn48991)
- H2O + galactosylceramide-sulfate <=> Sulfate + H+ + Cerebroside (rxn49402)
- O2 + 2-Oxoglutarate + 2-ethylhexyl sulfate => CO2 + Succinate + Sulfate + H+ + 2-ethylhexanal (rxn52477)
- H2O + S-sulfosulfanyl-L-cysteinyl-[SoxY protein] <=> Sulfate + H+ + S-sulfanyl-L-cysteinyl-[SoxY protein] (rxn52586)
- H2O + Sulfite + a_quinone <=> Sulfate + H+ + a quinol (rxn53011)
- H2O + S-(2-sulfodisulfanyl)-L-cysteinyl-[SoxY protein] <=> Sulfate + H+ + S-disulfanyl-L-cysteinyl-[SoxY protein] (rxn54143)
- H2O + Sulfite + a menaquinone <=> Sulfate + a menaquinol (rxn54199)
- No-Alkenyl-Thiohydroximate-O-Sulfates <=> Sulfate + S + R-CN (rxn54765)
- O2 + 2-Oxoglutarate + Primary-Alkyl-Sulfate-Esters <=> CO2 + Succinate + Sulfate + H+ + an_aldehyde (rxn55929)
- O2 + 2-Oxoglutarate + butyl sulfate => CO2 + Succinate + Sulfate + H+ + Butanal (rxn55930)
- O2 + 2-Oxoglutarate + pentyl sulfate => CO2 + Succinate + Sulfate + H+ + pentanal (rxn55931)
- O2 + 2-Oxoglutarate + hexyl sulfate => CO2 + Succinate + Sulfate + H+ + hexanal (rxn55932)
- O2 + 2-Oxoglutarate + heptyl sulfate => CO2 + Succinate + Sulfate + H+ + Heptanal (rxn55933)
- O2 + 2-Oxoglutarate + octyl sulfate => CO2 + Succinate + Sulfate + H+ + 1-Octanal (rxn55934)
- O2 + 2-Oxoglutarate + nonyl sufate => CO2 + Succinate + Sulfate + H+ + nonanal (rxn55935)
- O2 + 2-Oxoglutarate + decyl sulfate => CO2 + Succinate + Sulfate + H+ + Decanal (rxn55936)
- O2 + 2-Oxoglutarate + dodecyl sulfate => CO2 + Succinate + Sulfate + H+ + Dodecanal (rxn55937)
- H2O + Primary-Alkyl-Sulfate-Esters <=> Sulfate + H+ + 1-Alcohol (rxn56423)
- H2O + 2-butyloctyl sulfate => Sulfate + H+ + 2-butyloctan-1-ol (rxn56531)
- (Z)-3-hydroxypropyl-N-(sulfonatooxy)methanimidothioate => Sulfate + S + 4-hydroxybutylnitrile (rxn56682)
- 2-[4-(methylsulfanyl)butyl]-sulfinylhydroximate-O-sulfate => Sulfate + S + 5-methylsulfinylpentyl nitrile (rxn56683)
- (E,3R)-2-(3-hydroxybutenyl)-thiohydroximate-O-sulfate => Sulfate + (3R)-3-hydroxy-3-(thiiran-2-yl)propanenitrile (rxn56684)
- H+ + No-Alkenyl-Thiohydroximate-O-Sulfates <=> Sulfate + ISOTHIOCYANATES (rxn56685)
- Alkenyl-Thiohydroximate-O-Sulfates <=> Sulfate + an alkenyl isothiocyanate (rxn56686)
- (Z)-3-hydroxypropyl-N-(sulfonatooxy)methanimidothioate => Sulfate + 3-hydroxypropyl isothiocyanate (rxn56687)
- 2-[4-(methylsulfanyl)butyl]-sulfinylhydroximate-O-sulfate => Sulfate + sulforaphane (rxn56689)
- (E,3R)-2-(3-hydroxybutenyl)-thiohydroximate-O-sulfate => Sulfate + H+ + Goitrin (rxn56690)
- 2-propenyl-thiohydroximate-O-sulfate => Sulfate + allyl thiocyanate (rxn56691)
- 2-[4-(methylsulfanyl)butyl]-thiohydroximate-O-sulfate => Sulfate + 4-methylsulfanylbutyl isothionate (rxn56692)
- H2O + sulfated curacin intermediate-[CurM pks] <=> CO2 + Sulfate + H+ + Curacin A + a holo acp domain within [CurM pks] (rxn57474)
- H2O + Tyrindoxyl sulfate => Sulfate + H+ + tyrindoxyl (rxn58238)
- H2O + Chondroitin-sulfate-GlcA2S <=> Sulfate + H+ + chondroitin-[core protein] (rxn59061)
- H2O + 4-nitrocatecholsulfate => Sulfate + H+ + 4-Nitrocatechol (rxn59494)
- H2O + Primary-Alkyl-Sulfate-Esters <=> Sulfate + H+ + Alcohols (rxn59653)
- H2O + Chondroitin-GalNAc-6S <=> Sulfate + H+ + chondroitin-[core protein] (rxn60098)
Consumed in:
- Sulfate + L-Cystine <=> L-Cysteine + S-sulfocysteine (rxn01736, EC 1.8.4.3)
- Sulfate + S-Glutathionyl-L-cysteine <=> GSH + S-sulfocysteine (rxn06800, EC 1.8.4.3)
- H2O + ATP + GTP + Sulfate <=> Phosphate + PPi + GDP + APS (rxn09240)
- H2O + ATP + GTP + Sulfate => Phosphate + PPi + GDP + APS (rxn11356)
- O2 + 2 Sulfate + 6 H+ + 2 PbS => 2 H2O + 2 H2S + 2 Anglesite (rxn20697)
- Sulfate + 3 H+ + 2 e- <=> H2O + H2S2O3 (rxn22255)
- 2 Sulfate + 11 H+ + 8 e- <=> 5 H2O + H2S2O3 (rxn27207)
- Sulfate + 2 Cytochromes-C-Reduced <=> Sulfite + 2 Cytochromes-C (rxn31078)
- 2 ATP + Sulfate <=> ADP + PPi + 3-phosphoadenylylsulfate (rxn34004, EC 2.7.1.25, 2.7.7.4)
- Sulfate <=> Sulfite + 2 e- (rxn40079, EC 1.8.-.-)
- Sulfate [inside] + 3 H+ [inside] + 2 e- [outside] <=> H2O [inside] + H2S2O3 [inside] (rxn59195)
- 2 Sulfate [inside] + 11 H+ [inside] + 8 e- [outside] <=> 5 H2O [inside] + H2S2O3 [inside] (rxn59227)